Curated chemical-gene interactions, Comparative Toxicogenomics Database
Organism: organism not stated

Interactions in context:
- the compound binds to and results in increased activity of EDNRA protein (PMID 15245872)
- the compound binds to and results in increased activity of EDNRB protein (PMID 12056553, 12363203, 12686472)

Compound: sarafotoxins s6 (MeSH C057354)
